Comparison of the pheromone response pathways of opaque cells (A) and white cells (B)
The Same Receptor, G Protein, and Mitogen-activated Protein Kinase Pathway Activate Different Downstream Regulators in the Alternative White and Opaque Pheromone Responses of Candida albicans. Song Yi, et al. Mol Biol Cell. 2008 Mar;19(3):957-970. PMC2262975, F9

Comparison of the pheromone response pathways of opaque cells (A) and white cells (B). The roles of some of the components (the trimeric G protein α and γ subunits and CST20) in the models were not analyzed here, but they were inferred from the conserved and more thoroughly studied pheromone response pathway of S. cerevisiae. The distinctive points of the comparison are that the components of pathways from receptor through the MAP kinase cascade are shared, whereas the terminal regulatory component, the response-specific transcription factor, differs. Although CPH1 is the downstream regulator in the opaque pheromone response pathway, the downstream regulator in the white pheromone response pathway remains unidentified, hence the question mark. Although FAR1 plays a major role as a downstream regulator in the opaque pheromone response pathway, its functions have no analogies in the white pheromone response pathway, so it has not been represented in the opaque model.

Automatic matches of the figure's words to Homo sapiens gene names (unchecked): CSH1
